Organism: Escherichia coli O6:H1 (strain CFT073 / ATCC 700928 / UPEC)

Sub-pathway: 1,4-dihydroxy-2-naphthoate from chorismate
Step 2 of 7: 2-succinyl-5-enolpyruvyl-6-hydroxy-3-cyclohexene-1-carboxylate synthase, gene menD (c2808), UniProt Q8FFL1, EC 2.2.1.9
  isochorismate + 2-oxoglutarate + H(+) = 5-enolpyruvoyl-6-hydroxy-2-succinyl-cyclohex-3-ene-1-carboxylate + CO2 [RHEA:25593]
  Cofactors: Mg(2+), Mn(2+), thiamine diphosphate
  Function: Catalyzes the thiamine diphosphate-dependent decarboxylation of 2-oxoglutarate and the subsequent addition of the resulting succinic semialdehyde-thiamine pyrophosphate anion to isochorismate to yield 2-succinyl-5-enolpyruvyl-6-hydroxy-3-cyclohexene-1-carboxylate (SEPHCHC).
  Evidence for the pathway: by sequence model
Step 3 of 7: 2-succinyl-6-hydroxy-2,4-cyclohexadiene-1-carboxylate synthase, gene menH (c2807), UniProt Q8FFL2, EC 4.2.99.20
  5-enolpyruvoyl-6-hydroxy-2-succinyl-cyclohex-3-ene-1-carboxylate = (1R,6R)-6-hydroxy-2-succinyl-cyclohexa-2,4-diene-1-carboxylate + pyruvate [RHEA:25597]
  Evidence for the pathway: by sequence model
Step 4 of 7: o-succinylbenzoate synthase, gene menC (c2804), UniProt Q8FFL4, EC 4.2.1.113
  (1R,6R)-6-hydroxy-2-succinyl-cyclohexa-2,4-diene-1-carboxylate = 2-succinylbenzoate + H2O [RHEA:10196]
  Cofactors: a divalent metal cation
  Evidence for the pathway: by sequence model
Step 6 of 7: 1,4-dihydroxy-2-naphthoyl-CoA synthase, gene menB (c2805), UniProt P0ABU1, EC 4.1.3.36
  2-succinylbenzoyl-CoA + H(+) = 1,4-dihydroxy-2-naphthoyl-CoA + H2O [RHEA:26562]
  Cofactors: hydrogencarbonate
  Evidence for the pathway: by sequence model

Pathway: 1,4-dihydroxy-2-naphthoate biosynthesis (quinol/quinone metabolism) in Escherichia coli O6:H1 (strain CFT073 / ATCC 700928 / UPEC).
